# Gjb2
Organism: Mus musculus
Protein name: Gap junction beta-2 protein

Ligands in cell-cell communication lists:
- Rtn4 (Reticulon-4): listed by Cain 2020, LIANA mouse consensus, OmniPath ligrecextra, Skelly 2018; PMID 32196115
- Calcium: listed by MEBOCOST; metabolite channel
- Gjb2 (Gap junction beta-2 protein): listed by NeuronChatDB; Gap-junction-protein